decan-1-ol + reduced [NADPH--hemoprotein reductase] + O2 = 1,3-decanediol + oxidized [NADPH--hemoprotein reductase] + H2O + H(+)
Rhea reaction RHEA:76755

Participants:
- decan-1-ol: CHEBI:28903; formula C10H22O, charge 0; SMILES CCCCCCCCCCO
- reduced [NADPH--hemoprotein reductase]: GENERIC:11964; reactive part FMNH2 (CHEBI:57618)
- O2 [dioxygen]: CHEBI:15379; formula O2, charge 0; SMILES O=O
- 1,3-decanediol: CHEBI:195415; formula C10H22O2, charge 0; SMILES CCCCCCCC(O)CCO
- oxidized [NADPH--hemoprotein reductase]: GENERIC:11965; reactive part FMN (CHEBI:58210)
- H2O [water]: CHEBI:15377; formula H2O, charge 0; SMILES O
- H(+) [hydron]: CHEBI:15378; formula H, charge 1; SMILES [H+]
Reaction SMILES (left to right): CCCCCCCCCCO.CC1=C(C)C=C2C(=C1)NC1=C(NC(=O)NC1=O)N2C[C@H](O)[C@H](O)[C@H](O)COP(=O)([O-])[O-].O=O>>CCCCCCCC(O)CCO.CC1=C(C)C=C2C(=C1)/N=C1/C(=O)[N-]C(=O)N=C1N2C[C@H](O)[C@H](O)[C@H](O)COP(=O)([O-])[O-].[H]O[H].[H+]
Status: approved, chemically balanced.

Enzymes curated in Swiss-Prot (1 proteins, 1 organisms):
- Aspergillus terreus (strain NIH 2624 / FGSC A1156): CYP505E3, Self-sufficient cytochrome P450 monooxygenase CYP505E3 (Q0D1W9; physiological direction left-to-right; experimental; PMID:32147902)

Literature: PMID:32147902
